MNXR102757: PI4P3K 18 1 18 2

Reaction: 1-Phosphatidyl-1D-myo-inositol 4-phosphate (homo sapiens, C18:1, C18:2) + ATP = Pail34p hs 18 1 18 2 + ADP
Not balanced or not checked.

The same reaction in each source database:
- BiGG PI4P3K_18_1_18_2 (PI4P3K 18 1 18 2): ADP C10H12N5O10P2 + H+ + Pail34p hs 18 1 18 2[c] = ATP C10H12N5O13P3 + 1-Phosphatidyl-1D-myo-inositol 4-phosphate (homo sapiens, C18:1, C18:2)
